SynGO synapse annotation of Gabra3
GO-CAM causal activity model. Organism: Rattus norvegicus.
Rationale: Here we report on the subcellular localiza- tion of these receptors in the SCN, as revealed by an exten- sively characterized antibody to the 12/9/2017 Pim - Literal: " Panel (e) shows presynaptic (arrow) and postsynaptic (arrowheads) location of immunogold particles, while a clear presynaptic expression (arrows) of GABAA receptor is in panel (f)" - Based on the known transmembrane topology of the protein, the "integral component of ... membrane" term was chosen.. Experimental description: Fourteen adult rats of the Sprague-Dawley strain were used for light and electron microscopic immunocytochemical analysis of GABAA receptors in the SCN.

Annotated activities:
1. activity of Gabra3 [electron microscopy, immunodetection assay: PMID 12732237]
   occurs in: postsynaptic specialization membrane (part of GABA-ergic synapse (part of hypothalamus)) [PMID 12732237]

Gene products: Gabra3